RIF1 (replication timing regulatory factor 1)
Homo sapiens, PhosphoSitePlus regulatory sites

Protein type: DNA repair, damage
UniProt: Q5UIP0

Modified sites with a known effect (1):
- S2205 phosphorylation: VNKVRRVsFADPIYQ | function: molecular association, regulation; enzymatic activity, inhibited | process: cell cycle regulation | protein binding: PPP2R2C (disrupted); PPP2R3B (induced); PPP2R5C (disrupted); PPP2R3A (induced) | PMID 31209037; 32900880
